Operon: rsbV to rsbX operon
Species: Bacillus subtilis 168
Database: SubtiWiki

Genes in order:
1. rsbV (BSU_04710): anti-anti-SigB
2. rsbW (BSU_04720): anti-sigma factor, protein serine kinase
3. sigB (BSU_04730): RNA polymerase sigma factor SigB
4. rsbX (BSU_04740): protein serine phosphatase, feedback PP2C

Repressed by: ccpA
Sigma factor: sigA, sigB
